# Cg1831 regulon

Organism: Corynebacterium efficiens YS-314
Source: RegPrecise 3
Regulator type: Transcription factor
Regulation mode: repressor
Size: 4 genes in 2 operons
Method: comparative genomics reconstruction; positions are relative to the first gene's start codon

Regulated operons:
Operon cg1831
  Site: ACTCAATCACCCGTTTGACT at 8 (score 5.9)
  cg1831 (CE2678): Predicted Fe-siderophore transport transcriptional regulator, MerR family
Operon cg1832-cg1833-cg1834
  Site: AGTCAAACGGGTGATTGAGT at -34 (score 5.9)
  cg1832 (CE2677): Predicted Fe-siderophore ABC transporter, permease protein
  cg1833 (CE2676): Predicted Fe-siderophore ABC transporter, substrate-binding protein
  cg1834 (CE2675): Predicted Fe-siderophore ABC transporter, ATP-binding protein

Biological process: Iron homeostasis
Regulator family: ArsR
Regulator locus tag: CE2678
Regulog: Cg1831 - Corynebacteriaceae
